Organism: Mus musculus
Assembly: Homodimer

Components:
pyridoxal 5'-phosphate (CHEBI:18405), 2 copies
Gad1 (Glutamate decarboxylase 1, UniProt P48318), 2 copies

EC: 4.1.1.15
Evidence: biological system reconstruction evidence based on orthology evidence used in manual assertion (ECO:0005544)
References: PMID 20636380

Complex: Glutamate decarboxylase 1 complex
Complex Portal accession: CPX-3061
Also called: glutamic acid decarboxylase 1; GAD67 complex; DCE1 complex

An essential enzyme that catalyzes the production of the inhibitory neurotransmitter GABA (gamma-aminobutyric acid, CHEBI:16865) from glutamate (CHEBI:16015) and controls fundamental processes such as neurogenesis, synaptogenesis, movement and tissue development, and protection against neural injury. Involved in intermediary metabolism, participating in the GABA shunt, which bypasses two steps of the TCA cycle. Approximately 80% of GAD1 exists in the active holo form (bound to the PLP cofactor) and is responsible for production of a basal pool of GABA.

Properties: GAD1 is soluble and usually found in the cytosol but can also associate with membranes, both as this homodimer as well as a heterodimer with GAD2 (CPX-3064).

Gene Ontology: glutamate decarboxylation to succinate (GO:0006540); protein-pyridoxal-5-phosphate linkage (GO:0018352); gamma-aminobutyric acid biosynthetic process (GO:0009449); gamma-aminobutyric acid secretion, neurotransmission (GO:0061534); negative regulation of synaptic transmission, GABAergic (GO:0032229); glutamate decarboxylase complex (GO:1902793); glutamate binding (GO:0016595); neurotransmitter biosynthetic process (GO:0042136)